# Taurohyocholate
KEGG compound C15516
Also called: N-(3alpha,6alpha,7alpha-Trihydroxy-5beta-cholan-24-oyl)taurine

Properties:
Formula: C26H45NO7S
Exact mass: 515.2917
Mol weight: 515.70

Reactions:
Taurochenodeoxycholate + [Reduced NADPH---hemoprotein reductase] + Oxygen <=> Taurohyocholate + [Oxidized NADPH---hemoprotein reductase] + H2O (R07205, EC 1.14.14.57)

Classification:
Lipids > ST  Sterol lipids > ST05 Steroid conjugates > ST0504 Taurine conjugates

Cross-references:
PubChem: 17396508
LIPIDMAPS: LMST05040010
NIKKAJI: J563.909C
